EC 1.1.1.317: perakine reductase

Class: Oxidoreductases (EC 1.-.-.-) > Acting on the CH-OH group of donors (EC 1.1.-.-) > With NAD(+) or NADP(+) as acceptor (EC 1.1.1.-)
Reaction catalysed:
- raucaffrinoline + NADP(+) = perakine + NADPH + H(+)
Rhea reactions: raucaffrinoline + NADP(+) = perakine + NADPH + H(+) (RHEA:31675)
Comments:
- The biosynthesis of raucaffrinoline from perakine is a side route of the ajmaline biosynthesis pathway.
- The enzyme is a member of the aldo-keto reductase enzyme superfamily from higher plants.

Swiss-Prot proteins (1 in 1 organisms):
- Rauvolfia serpentina (Serpentine wood) (Ophioxylon serpentinum): PR (Q3L181)
